Alvehag2006_IVGTT_GlucoseModel_A (BioModels MODEL1112110000)

Publication: doi:10.1109/CDC.2006.377192, doi:10.1109%2FCDC.2006.377192

This a model from the article:
The Feedback Control of Glucose: On the road to type II diabetes
Alvehag, K.; Martin, C. Proceedings of 45th IEEE Conference on Decision and Control 2006,685-690
Abstract:
This paper develops a mathematical model for the feedback control of glucose regulation in the healthy human being and is based on the work of Sorensen (1985). The proposed model serves as a starting point for modeling type II diabetes. Four agents - glucose and the three hormones insulin, glucagon, and incretins - are assumed to have an effect on glucose metabolism. By letting compartments represent anatomical organs, the model has a close resemblance to a real human body. Mass balance equations that account for blood flows, exchange between compartments, and metabolic sinks and sources are written, and these result in simultaneous dif- ferential equations that are solved numerically. The metabolic sinks and sources - removing or adding glucose, insulin, glucagon, and incretins - describe physiological processes in the body. These processes function as feedback control systems and have nonlinear behaviors. The results of simulations performed for three different clinical test types indicate that the model is successful in simulating intravenous glucose, oral glucose, and meals containing mainly carbohydrates.

Compartments: compartment1 (size 1)

Species
- G_BV: initial 79.4535; fixed
- G_BI: initial 46.7868; fixed
- G_H: initial 91.3179; fixed
- G_G: initial 89.2345; fixed
- G_L: initial 100.445; fixed
- G_K: initial 91.3179; fixed
- G_PV: initial 89; fixed
- G_PI: initial 86.2222; fixed
- M_I_HGP: initial 1; fixed
- f2: initial 0; fixed
- M_I_HGU: initial 1; fixed
- I_B: initial 15.2941; fixed
- I_H: initial 15.2941; fixed
- I_G: initial 15.2941; fixed
- I_L: initial 21.6412; fixed
- I_K: initial 10.7059; fixed
- I_PV: initial 13; fixed
- I_PI: initial 5.35294; fixed
- P: initial 0.155907; fixed
- I: initial 0.188594; fixed
- Q: initial 6.3294; fixed
- Gamma: initial 0; fixed
- G_PN: initial 91.3179; fixed
- I_PN: initial 529.559; fixed
- R_OGA: initial 0; fixed
- GIP_body: initial 0; fixed
- G_gut: initial 0; fixed
- GIP_gut: initial 0; fixed
- r_OGA: initial 0; fixed

Rules and equations
- X = G_H^3.267 / (131.87^3.267 + 5.932 * G_H^3.024)
- Y = X^delta + fi * GIP_body
- M_Gamma0_HGP = 2.7 * tanh(0.388 * Gamma)
- M_Gamma_HGP = M_Gamma0_HGP - f2
- r_IVG = {0 if time >= IVT + IVTL or time < IVT; otherwise {bw * k * 10^3 if time >= IVT and time < IVT + IVTL; otherwise 0}}
- P_inf = Y
- CHO_M = carbs * 1000 / bw
- checkdiff = {X - I if X > I; otherwise 0}
- S = (M1 * Y + M2 * checkdiff + fi2 * GIP_body) * Q
- r_KGE = {0 if G_K < 0; otherwise {71 + 71 * tanh(0.011 * (G_K - 460)) if G_K < 460; otherwise -330 + 0.872 * G_K}}
- r_PIC = I_PI / ((1 - F_PIC) / F_PIC * 1 / Q_I_P - T_I_P / V_I_PI)
- r_LIC = F_LIC * (Q_I_A * I_H + Q_I_G * I_G + Q_I_PN * I_PN)
- r_KIC = F_KIC * Q_I_K * I_H
- r_PGammaC = r_MGammaC * gamma
- G_H_0 = G_PV_0 + r_B_PGU / Q_G_P
- M_G_PGammaR = 2.9285 - 2.095 * tanh(4.18 * (G_H / G_H_0 - 0.6191))
- X_0 = G_H_0^3.267 / (131.87^3.267 + 5.932 * G_H_0^3.024)
- Y_0 = X_0^delta
- G_K_0 = G_H_0
- G_PI_0 = G_PV_0 - r_B_PGU * T_G_P / V_G_PI
- M_G_PGU = G_PI / G_PI_0
- I_H_0 = I_PV_0 / (1 - F_PIC)
- M_I_PGammaR = 1.3102 - 0.61016 * tanh(1.0571 * (I_H / I_H_0 - 0.46981))
- I_L_0 = I_H_0 / Q_I_L * (Q_I_H - Q_I_P * (1 - F_PIC) - Q_I_K * (1 - F_KIC) - Q_I_B)
- M_Iinf_HGP = 1.2088 - 1.138 * tanh(1.699 * (I_L / I_L_0 - 0.8885))
- M_Iinf_HGU = 2 * tanh(0.549 * I_L / I_L_0)
- I_PI_0 = (1 - T_I_P * F_PIC * Q_I_P / (V_I_PI * (1 - F_PIC))) * I_PV_0
- M_I_PGU = 7.035 + 6.51623 * tanh(0.33827 * (I_PI / I_PI_0 - 5.82113))
- R_PGU = M_I_PGU * M_G_PGU * r_B_PGU
- I_0 = X_0
- r_B_PIR = I_H_0 * (Q_I_H / (1 - F_LIC) - Q_I_A - Q_I_G - (1 - F_PIC) / (1 - F_LIC) * Q_I_P - Q_I_B / (1 - F_LIC) - Q_I_PN - Q_I_K * (1 - F_KIC) / (1 - F_LIC))
- checkdiff1 = {X_0 - I_0 if X_0 > I_0; otherwise 0}
- G_L_0 = 1 / Q_G_L * (Q_G_A * G_H_0 + Q_G_G * G_G_0 + Q_G_PN * G_PN_0 + r_B_HGP - r_B_HGU)
- M_G_HGP = 1.425 - 1.406 * tanh(0.6199 * (G_L / G_L_0 - 0.4969))
- R_HGP = M_I_HGP * M_Gamma_HGP * M_G_HGP * r_B_HGP
- M_G_HGU = 5.6648 + 5.6589 * tanh(2.4375 * (G_L / G_L_0 - 1.48))
- R_HGU = M_I_HGU * M_G_HGU * r_B_HGU
- P_inf_0 = Y_0
- Qi = (K * Q_0 + gamma * P_0) / (M1 * Y_0 + K)
- S_B_G_H = (M1 * Y_0 + M2 * checkdiff1) * Qi
- r_PIR = S / S_B_G_H * r_B_PIR
- d(G_H)/dt = 1 / V_G_H * (Q_G_B * G_BV + Q_G_L * G_L + Q_G_K * G_K + Q_G_P * G_PV - Q_G_H * G_H - r_RBCU + r_IVG)
- d(G_L)/dt = 1 / V_G_L * (Q_G_A * G_H + Q_G_G * G_G - Q_G_L * G_L + Q_G_PN * G_PN + R_HGP - R_HGU)
- d(G_K)/dt = 1 / V_G_K * (Q_G_K * (G_H - G_K) - r_KGE)
- d(G_PV)/dt = 1 / V_G_PV * (Q_G_P * (G_H - G_PV) - V_G_PI / T_G_P * (G_PV - G_PI))
- d(G_PI)/dt = 1 / V_G_PI * (V_G_PI / T_G_P * (G_PV - G_PI) - R_PGU)
- d(M_I_HGP)/dt = 1 / tao_I * (M_Iinf_HGP - M_I_HGP)
- d(f2)/dt = 1 / tao_gamma * ((M_Gamma0_HGP - 1) / 2 - f2)
- d(M_I_HGU)/dt = 1 / tao_I * (M_Iinf_HGU - M_I_HGU)
- d(I_H)/dt = 1 / V_I_H * (Q_I_B * I_B + Q_I_L * I_L + Q_I_K * I_K + Q_I_P * I_PV - Q_I_H * I_H)
- d(I_L)/dt = 1 / V_I_L * (Q_I_A * I_H + Q_I_G * I_G - Q_I_L * I_L + Q_I_PN * I_PN - r_LIC)
- d(I_PV)/dt = 1 / V_I_PV * (Q_I_P * (I_H - I_PV) - V_I_PI / T_I_P * (I_PV - I_PI))
- d(I_PI)/dt = 1 / V_I_PI * (V_I_PI / T_I_P * (I_PV - I_PI) - r_PIC)
- d(I)/dt = beta * (X - I)
- d(Q)/dt = K * (Q_0 - Q) + gamma * P - S
- d(Gamma)/dt = r_MGammaC / V_Gamma * (M_G_PGammaR * M_I_PGammaR - Gamma)

Parameters
bw = 70; pmu = 7.1756; G_PV_0 = 89; I_PV_0 = 13; gluc = 0.84; carbs = 100; V_G_BV = 3.5; V_BI = 4.5; V_G_H = 13.8; V_G_L = 23.5; V_G_G = 11.2; V_G_K = 6.6
V_G_PV = 10.4; V_G_PI = 63; V_G_PN = 1.6; Q_G_B = 5.9; Q_G_H = 43.7; Q_G_A = 2.5; Q_G_L = 12.6; Q_G_K = 10.1; Q_G_P = 15.1; Q_G_PN = 0.5; Q_G_G = 9.6; T_B = 2.1
r_BGU = 70; r_GGU = 20; r_B_PGU = 35; r_B_HGP = 155; r_B_HGU = 20; tao_I = 25; tao_gamma = 65; V_I_B = 0.265; V_I_H = 0.985; V_I_G = 0.945; V_I_L = 1.07; V_I_K = 0.505
V_I_PV = 0.735; V_I_PI = 6.3; V_I_PN = 0.07; Q_I_B = 0.45; Q_I_H = 3.12; Q_I_A = 0.18; Q_I_K = 0.72; Q_I_P = 1.05; Q_I_L = 0.9; Q_I_PN = 0.036; Q_I_G = 0.696; T_I_P = 20
F_LIC = 0.4; F_KIC = 0.3; F_PIC = 0.15; epsilon = 0.03; alpha = 0.048229; beta = 0.93141; K = 0.0079378; M1 = 0.007968; M2 = 1; gamma = 0.57493; Q_0 = 6.3294; delta = 1.1141
fi = 0.003; fi2 = 0.0001; V_Gamma = 9930; r_MGammaC = 910; T_A = 22; T_GE = 73; F = 1; xi = 0.009; T_GIP = 25; V_GIP = 9.93; r_M_GIP_C = 0.14; g_EMT = 0
G_EMT_puck = 0; t_CHO = 4; r_RBCU = 10; T_G_P = 5; G_BV_0 = 79.4535; P_0 = 0.155907; G_BI_0 = 46.7868; G_G_0 = 89.2345; M_I_HGP_0 = 1; f2_0 = 0; M_I_HGU_0 = 1; I_B_0 = 15.2941
I_G_0 = 15.2941; I_K_0 = 10.7059; I_PN_0 = 529.559; r_OGA_0 = 0; G_PN_0 = 91.3179; IVT = -3; IVTL = 3; k = 0.5

Initial assignments
- G_H = G_H_0
- G_L = G_L_0
- G_K = G_K_0
- G_PV = G_PV_0
- G_PI = G_PI_0
- M_I_HGP = M_I_HGP_0
- f2 = f2_0
- M_I_HGU = M_I_HGU_0
- I_H = I_H_0
- I_L = I_L_0
- I_PV = I_PV_0
- I_PI = I_PI_0
- I = I_0
- Q = Q_0